plsY, putative glycerol-3-phosphate acyltransferase (Escherichia coli K-12)

Lipid-related gene in the LIPID MAPS Proteome Database (LMP007755). Gene ID 947561. UniProt P60782.

Synonyms: ECK3049; JW3031; ygiH
Summary: Homologous to the PlsY acylphosphate:glycerol-3-phosphate acyltransferase (UniProtKB: [More information is available at EcoGene: EG11674]. YgiH is an inner membrane protein with five predicted transmembrane domains. [More information is available at EcoCyc: EG11674].
Catalytic Activity: Acyl-[acyl-carrier-protein] + sn-glycerol 3- phosphate = [acyl-carrier-protein] + 1-acyl-sn-glycerol 3- phosphate. {ECO:0000269 PubMed:16949372}.
Catalytic Activity: Acyl-CoA + sn-glycerol 3-phosphate = CoA + 1- acyl-sn-glycerol 3-phosphate. {ECO:0000269 PubMed:16949372}.
Function: Catalyzes the transfer of an acyl group from acyl-ACP to glycerol-3-phosphate (G3P) to form lysophosphatidic acid (LPA). This enzyme can also utilize acyl-CoA as fatty acyl donor, but not acyl-PO(4) (Probable). {ECO:0000305 PubMed:17645809}.
Pathway: Lipid metabolism; phospholipid metabolism.
Similarity: Belongs to the PlsY family. {ECO:0000305}.
Subcellular Location: Cell inner membrane; Multi-pass membrane protein.
Subunit: Probably interacts with PlsX. {ECO:0000250}.
KEGG pathways: Glycerolipid metabolism; Glycerophospholipid metabolism; Metabolic pathways
GO function: acyl-phosphate glycerol-3-phosphate acyltransferase activity (IEA); glycerol-3-phosphate O-acyltransferase activity (IEA)
GO process: phospholipid biosynthetic process (IEA)
GO component: integral component of membrane (IEA); plasma membrane (IEA)
Domains: G3P_acylTferase_PlsY